Organism: Mammalia
Source: CORUM 5.0

Subunits:
Ehd3
PACSIN1

Complex: Ehd3-PACSIN1 complex